A KEGG ortholog group

[Functional classification]
- KEGG Orthology (KO) > Brite Hierarchies > Protein families: genetic information processing > Transcription factors
- Transcription factors > Prokaryotic type > Helix-turn-helix > Other families

This ortholog is TrpR family transcriptional regulator, trp operon repressor.
KEGG ortholog K03720
Symbol: trpR

[Genes in model organisms]
- Escherichia coli K-12 MG1655: trpR

[Cross-references]
- COG: COG2973
